RPLP2P1 (Homo sapiens): relations recorded in Comparative Toxicogenomics Database

RPLP2P1 is affected by hydroquinone [PMID 31256213].